Rp2 (MGI:MGI:1277953)
Organism: Mus musculus
Type: Gene Ontology causal activity model

Annotated activities:
- Rp2 acts causally upstream of or within post-Golgi vesicle-mediated transport [GO_REF:0000008]
Other statements:
- Rp2 (located in Golgi apparatus (part of camera-type eye photoreceptor cell; part of retina)) [PMID 20106869]
- Rp2 (located in centriole (part of retina)) [PMID 20106869]
- Rp2 (located in ciliary basal body (part of retina)) [PMID 20106869]
- Rp2 (located in ciliary basal body) [GO_REF:0000008]
- Rp2 (located in cytoplasmic vesicle) [GO_REF:0000008]
- Rp2 (located in periciliary membrane compartment (part of retina; part of camera-type eye photoreceptor cell)) [PMID 20106869]
- Rp2 (located in plasma membrane (part of retina; part of camera-type eye photoreceptor cell)) [PMID 20106869]
- Rp2 (located in plasma membrane) [GO_REF:0000008]